Curated chemical-gene interactions, Comparative Toxicogenomics Database
Organism: organism not stated

Interactions in context:
- the compound binds to and results in decreased activity of ADORA1 protein (PMID 11911839)
- the compound binds to and results in decreased activity of ADORA2A protein (PMID 11911839)
- the compound binds to and results in decreased activity of ADORA3 protein (PMID 11911839, 15987273, 17568578)

Compound: 9-chloro-2-(2-furyl)-5-phenylacetylamino(1,2,4)triazolo(1,5-c)quinazoline (MeSH C110041)
